RHEA:42792: cholesterol + hexadecanoyl-CoA = cholesteryl hexadecanoate + CoA

Participants:
- cholesterol: CHEBI:16113; formula C27H46O, charge 0; SMILES CC(C)CCC[C@@H](C)[C@H]1CC[C@H]2[C@@H]3CC=C4C[C@@H](O)CC[C@]4(C)[C@H]3CC[C@]12C
- hexadecanoyl-CoA [palmitoyl-CoA(4−)]: CHEBI:57379; formula C37H62N7O17P3S, charge -4; SMILES CCCCCCCCCCCCCCCC(=O)SCCNC(=O)CCNC(=O)[C@H](O)C(C)(C)COP(=O)([O-])OP(=O)([O-])OC[C@H]1O[C@@H](n2cnc3c(N)ncnc32)[C@H](O)[C@@H]1OP(=O)([O-])[O-]
- cholesteryl hexadecanoate [cholesteryl palmitate]: CHEBI:3663; formula C43H76O2, charge 0; SMILES CCCCCCCCCCCCCCCC(=O)O[C@H]1CC[C@@]2(C)C(=CC[C@H]3[C@@H]4CC[C@H]([C@H](C)CCCC(C)C)[C@@]4(C)CC[C@@H]32)C1
- CoA [coenzyme A(4−)]: CHEBI:57287; formula C21H32N7O16P3S, charge -4; SMILES CC(C)(COP(=O)([O-])OP(=O)([O-])OC[C@H]1O[C@@H](n2cnc3c(N)ncnc32)[C@H](O)[C@@H]1OP(=O)([O-])[O-])[C@@H](O)C(=O)NCCC(=O)NCCS
Reaction SMILES (left to right): [H][C@@]12C/C=C3/C[C@@H](O)CC[C@]3(C)[C@@]1([H])CC[C@@]1(C)[C@@]2([H])CC[C@]1([H])[C@H](C)CCCC(C)C.CCCCCCCCCCCCCCCC(=O)SCCNC(=O)CCNC(=O)[C@H](O)C(C)(C)COP(=O)([O-])OP(=O)([O-])OC[C@H]1O[C@@H](N2C=NC3=C2N=CN=C3N)[C@H](O)[C@@H]1OP(=O)([O-])[O-]>>[H][C@@]12C/C=C3/C[C@@H](OC(=O)CCCCCCCCCCCCCCC)CC[C@]3(C)[C@@]1([H])CC[C@@]1(C)[C@@]2([H])CC[C@]1([H])[C@H](C)CCCC(C)C.CC(C)(COP(=O)([O-])OP(=O)([O-])OC[C@H]1O[C@@H](N2C=NC3=C2N=CN=C3N)[C@H](O)[C@@H]1OP(=O)([O-])[O-])[C@@H](O)C(=O)NCCC(=O)NCCS
Status: approved, chemically balanced.
Gene Ontology function: GO:0034736 cholesterol O-acyltransferase activity
Specific form of: an acyl-CoA + cholesterol = a cholesterol ester + CoA (RHEA:17729)

Enzymes curated in Swiss-Prot (6 proteins, 6 organisms):
- Homo sapiens (Human): SOAT1, Sterol O-acyltransferase 1 (P35610; physiological direction left-to-right; experimental; PMID:32433614, PMID:9020103)
- Chlorocebus aethiops (Green monkey) (Cercopithecus aethiops): SOAT1, Sterol O-acyltransferase 1 (O77760; physiological direction left-to-right; by similarity)
- Cricetulus griseus (Chinese hamster) (Cricetulus barabensis griseus): SOAT1, Sterol O-acyltransferase 1 (Q60457; physiological direction left-to-right; by similarity)
- Macaca fascicularis (Crab-eating macaque) (Cynomolgus monkey): SOAT1, Sterol O-acyltransferase 1 (O77761; physiological direction left-to-right; by similarity)
- Mus musculus (Mouse): Soat1, Sterol O-acyltransferase 1 (Q61263; physiological direction left-to-right; by similarity)
- Rattus norvegicus (Rat): Soat1, Sterol O-acyltransferase 1 (O70536; physiological direction left-to-right; by similarity)

Literature: PMID:9020103
